Pathway figure: Melanoma Targeted Therapies beyond BRAF-Mutant Melanoma: Potential Druggable Mutations and Novel Treatment Approaches
Paper: Melanoma Targeted Therapies beyond BRAF-Mutant Melanoma: Potential Druggable Mutations and Novel Treatment Approaches. Karam Khaddour, et al. Cancers (Basel). 2021 Nov;13(22):5847. PMC8616477, F2
Possible Homo sapiens genes, matched automatically to the figure's text: MDM2, CDK4, ARAF, BRAF, MTOR, BAD, EZH2, BAX, BCL2, IDH2, TET2

Caption: Major signaling pathways in melanomas. The most essential pathways in melanomagenesis are the MAPK pathway (in green) and the PI3K pathway (violet). The MAPK pathway is activated by receptor tyrosine kinase and G-protein-coupled receptors. This activates RAS proteins, which in turn activates MEK, and then ERK. ERK can then translocate to the nucleus and phosphorylate transcriptional factor substrates involved in cell survival. NF1 negatively regulates RAS proteins which inhibits downstream RAS signaling. The PI3K pathway can be activated by RAS or through the inactivation of PTEN. PI3K can activate several pathways (BAD, NF-kB) and AKT pathways, which in turn leads to phosphorylation of mTOR, which leads to increased cellular proliferation. The CDKN2A pathway is another essential network in melanomas (yellow). CDKN2A encodes two inhibitory variants of the G1–S phase. These inhibitors (tumor suppressors) are P16INK4A, which can bind to CDK4/6, preventing them from interacting with CCND1 and RB phosphorylation. When phosphorylated, RB can release an E2F factor which leads to G1–S cell cycle progression. P14ARF can bind to MDM2 which is responsible for p53 degradation. Epigenetic regulators can be altered in melanomas. IDH1/2 are enzymes that convert isocitrate to a-ketoglutarate. IDH1/2 mutations can lead to the formation of the oncometabolite D2H that can alter and silence several key regulator genes (although the exact role of IDH mutations in melanomas has not been elucidated). Hotspot mutations and amplifications in EZH2 can lead to aberrant methylation of H3K27, leading to dysregulation of transcriptional factors. Alterations in c-KIT and NTRK fusions (although rare in melanomas) can contribute to melanomagenesis through downstream signaling of several pathways, including MAPK and PI3K, to drive cellular proliferation. Abbreviation: RTK: receptor tyrosine-kinase; NTRK: neurotrophic tyrosine receptor kinase; PIP3: phosphatidylinositol 3; PI3K: phosphoinositide 3-kinase; PTEN: phosphatase and tensin homolog; NF1: neurofibromatosis type 1; RAS: rat sarcoma; RB: retinoblastoma; E2F: E2 factor; CDK4/6: cyclin-dependent kinase 4/6; CCND1: cyclin D1; MDM2: mouse double minute 2 homolog; MEK: mitogen-activated protein kinase; CDK2NA: cyclin-dependent kinase inhibitor 2A; ERK: extracellular signal-regulated kinase; AKT: ak strain transforming; NADP+/NADPH: nicotinamide adenine dinucleotide phosphate; IDH1: isocitrate dehydrogenase 1; NF-kB: nuclear factor kappa-light-chain-enhancer of activated B cells; mTOR: mammalian target of rapamycin; BAD: BCL2 associated agonist of cell death; BAX: BCL2-associated X protein; BCL2: B-cell lymphoma 2; IDH2: isocitrate dehydrogenase 2; EZH2: enhancer of zeste homolog 2.
